indole-3-acetyl-L-aspartate hydrolase
KEGG ortholog K25379
Symbol: iaaH
EC: 3.5.1.134

Functional classification
- KEGG Orthology (KO) > Brite Hierarchies > Protein families: metabolism > Peptidases and inhibitors
- Enzymes > 3. Hydrolases > 3.5  Acting on carbon-nitrogen bonds, other than peptide bonds > 3.5.1  In linear amides > 3.5.1.134  (indol-3-yl)acetyl-L-aspartate hydrolase
- Peptidases and inhibitors > Metallo peptidases > Family M20

Cross-references
- COG: COG1473

References
- Chou JC et al. The gene for indole-3-acetyl-L-aspartic acid hydrolase from Enterobacter agglomerans: molecular cloning, nucleotide sequence, and expression in Escherichia coli. Mol Gen Genet 259:172-8 (1998) PMID:9747708
